Mir129-1 (MGI:MGI:2676815)
GO-CAM causal activity model. Organism: Mus musculus.

Annotated activities:
- Mir129-1 acts causally upstream of or within long-term synaptic potentiation [PMID 25858512]
- Mir129-1 acts causally upstream of or within miRNA-mediated post-transcriptional gene silencing [PMID 23390134]
Other statements:
- Mir129-1 (located in synapse) [PMID 23390134]